Organism: Mus musculus
Source: miRTarBase
Content: experimentally tested microRNA to target interactions; genes are those of the organism named

Weak evidence from HITS-CLIP聽, PMID 24038734 (4):
- Cask (calcium/calmodulin dependent serine protein kinase)
- Dmpk (dystrophia myotonica-protein kinase)
- Npepps (aminopeptidase puromycin sensitive)
- Pdcd1 (programmed cell death 1)

microRNA: hsa-miR-15a-5p
